One subsystem of iECUMN_1333, a genome-scale metabolic model of Escherichia coli UMN026: 23 reactions and 24 genes.

1. 3-deoxy-D-arabino-heptulosonate 7-phosphate synthetase, EC 2.5.1.54
   D-Erythrose 4-phosphate + H2O + Phosphoenolpyruvate → 2-Dehydro-3-deoxy-D-arabino-heptonate 7-phosphate + Phosphate  (cytosol)
   Genes: aroF [ECUMN_2926] or aroG [ECUMN_0838] or aroH [ECUMN_1995]
   Rhea 14718, 14719; KEGG R01826; MetaNetX MNXR97218

2. 3-dehydroquinate synthase, EC 4.2.3.4
   2-Dehydro-3-deoxy-D-arabino-heptonate 7-phosphate → 3-Dehydroquinate + Phosphate  (cytosol)
   Genes: aroB [ECUMN_3847]
   Rhea 21968, 21970; KEGG R03083; MetaNetX MNXR97447

3. 3-dehydroquinate dehydratase, irreversible, EC 4.2.1.10
   3-Dehydroquinate → 3-Dehydroshikimate + H2O  (cytosol)
   Genes: aroD [ECUMN_1982]
   Rhea 21099, 21097; KEGG R03084; MetaNetX MNXR97449

4. Shikimate dehydrogenase, EC 1.1.1.25, 1.1.1.282
   3-Dehydroshikimate + H+ + NADPH ⇌ NADP+ + Shikimate  (cytosol)
   Genes: ydiB [ECUMN_1981] or aroE [ECUMN_3755]
   Rhea 17739, 17738; KEGG R02413; MetaNetX MNXR104378

5. Shikimate kinase, EC 2.7.1.71
   ATP + Shikimate → ADP + H+ + Shikimate 5-phosphate  (cytosol)
   Genes: aroK [ECUMN_3848] or aroL [ECUMN_0426]
   Rhea 13121, 13122; KEGG R02412; MetaNetX MNXR104379

6. 3-phosphoshikimate 1-carboxyvinyltransferase, EC 2.5.1.19
   Phosphoenolpyruvate + Shikimate 5-phosphate ⇌ 5-O-(1-Carboxyvinyl)-3-phosphoshikimate + Phosphate  (cytosol)
   Genes: aroA [ECUMN_1101]
   Rhea 21259, 21257; KEGG R03460; MetaNetX MNXR103226

7. Chorismate synthase, EC 4.2.3.5
   5-O-(1-Carboxyvinyl)-3-phosphoshikimate → Chorismate + Phosphate  (cytosol)
   Genes: aroC [ECUMN_2669]
   Rhea 21020, 21023; KEGG R01714; MetaNetX MNXR96709

8. Anthranilate synthase, EC 4.1.3.27
   Chorismate + L-Glutamine → Anthranilate + L-Glutamate + H+ + Pyruvate  (cytosol)
   Genes: trpD [ECUMN_1562] and trpE [ECUMN_1563]
   Rhea 21734, 21733; KEGG R00986; MetaNetX MNXR95843

9. Acetyl-CoA:anthranilate acetyltransferase
   Acetyl-CoA + Anthranilate → N-Acetylanthranilate + CoA  (cytosol)
   Genes: nhoA [ECUMN_1714]
   Rhea 28551, 28550; MetaNetX MNXR95213

10. Anthranilate phosphoribosyltransferase, EC 2.4.2.18
   Anthranilate + 5-Phospho-alpha-D-ribose 1-diphosphate → Diphosphate + N-(5-Phospho-D-ribosyl)anthranilate  (cytosol)
   Genes: trpD [ECUMN_1562]
   Rhea 11771, 11770; KEGG R01073; MetaNetX MNXR95842

11. Phosphoribosylanthranilate isomerase (irreversible), EC 5.3.1.24
   N-(5-Phospho-D-ribosyl)anthranilate → 1-(2-Carboxyphenylamino)-1-deoxy-D-ribulose 5-phosphate  (cytosol)
   Genes: trpC [ECUMN_1561]
   Rhea 21543, 21542; KEGG R03509; MetaNetX MNXR103156

12. Indole-3-glycerol-phosphate synthase, EC 4.1.1.48
   1-(2-Carboxyphenylamino)-1-deoxy-D-ribulose 5-phosphate + H+ → C'-(3-Indolyl)-glycerol 3-phosphate + CO2 + H2O  (cytosol)
   Genes: trpC [ECUMN_1561]
   Rhea 23476, 23479; KEGG R03508; MetaNetX MNXR100814

13. Tryptophan synthase (indoleglycerol phosphate), EC 4.2.1.20
   C'-(3-Indolyl)-glycerol 3-phosphate + L-Serine → Glyceraldehyde 3-phosphate + H2O + L-Tryptophan  (cytosol)
   Genes: trpA [ECUMN_1559] and trpB [ECUMN_1560]
   Rhea 10535, 10533; KEGG R02722; MetaNetX MNXR104343

14. Tryptophanase (L-tryptophan), EC 4.1.99.1
   H2O + L-Tryptophan ⇌ Indole + Ammonium + Pyruvate  (cytosol)
   Genes: tnaA [ECUMN_4239]
   Rhea 19556, 19553; KEGG R00673; MetaNetX MNXR104941

15. Tryptophan synthase (indole), EC 4.2.1.122, 4.2.1.20
   Indole + L-Serine → H2O + L-Tryptophan  (cytosol)
   Genes: trpA [ECUMN_1559] and trpB [ECUMN_1560]
   Rhea 26436, 26435; KEGG R00674; MetaNetX MNXR104946

16. Tryptophan synthase (indoleglycerol phosphate), EC 4.1.2.8, 4.2.1.20
   C'-(3-Indolyl)-glycerol 3-phosphate → Glyceraldehyde 3-phosphate + Indole  (cytosol)
   Genes: trpA [ECUMN_1559] and trpB [ECUMN_1560]
   Rhea 14082, 14081; KEGG R02340; MetaNetX MNXR99889

17. Phenylalanine transaminase, EC 2.6.1.57, 2.6.1.5, 2.6.1.9, 2.6.1.1
   2-Oxoglutarate + L-Phenylalanine ⇌ L-Glutamate + Phenylpyruvate  (cytosol)
   Genes: tyrB [ECUMN_4588] or aspC [ECUMN_1122] or ilvE [ECUMN_4296]
   Rhea 25153, 25155; KEGG R00694; MetaNetX MNXR126234

18. Tyrosine transaminase, EC 2.6.1.57, 2.6.1.5, 2.6.1.9, 2.6.1.1
   2-Oxoglutarate + L-Tyrosine ⇌ 3-(4-Hydroxyphenyl)pyruvate + L-Glutamate  (cytosol)
   Genes: tyrB [ECUMN_4588] or aspC [ECUMN_1122]
   Rhea 15094, 15096; KEGG R00734; MetaNetX MNXR105000

19. Chorismate mutase, EC 5.4.99.5
   Chorismate → Prephenate  (cytosol)
   Genes: pheA [ECUMN_2924] or tyrA [ECUMN_2925]
   Rhea 13897, 13899; KEGG R01715; MetaNetX MNXR96708

20. Prephenate dehydrogenase, EC 1.3.1.12
   NAD+ + Prephenate → 3-(4-Hydroxyphenyl)pyruvate + CO2 + NADH  (cytosol)
   Genes: tyrA [ECUMN_2925]
   Rhea 13872, 13870; KEGG R01728; MetaNetX MNXR103121

21. Prephenate dehydratase, EC 4.2.1.91, 4.2.1.51
   H+ + Prephenate → CO2 + H2O + Phenylpyruvate  (cytosol)
   Genes: pheA [ECUMN_2924]
   Rhea 21648, 21649; KEGG R01373; MetaNetX MNXR126086

22. Quinate dehydrogenase, EC 1.1.1.24, 1.1.1.282
   NAD+ + Quinate ⇌ 3-Dehydroquinate + 2 H+ + NADH  (cytosol)
   Genes: ydiB [ECUMN_1981]
   Rhea 22365, 22367; KEGG R01872; MetaNetX MNXR103398

23. Phospho-L-tyrosine phosphatase (periplasmic)
   H2O + Phosphotyrosine → Phosphate + L-Tyrosine  (periplasm)
   Genes: aphA [ECUMN_4591]
   Rhea 30866, 30863; MetaNetX MNXR104998

Genes: nhoA, trpD, trpE, pheA, tyrA, aroC, aroB, aroD, aroF, aroG, aroH, trpC, tyrB, aspC, ilvE, aroA, ydiB, aroE, aroK, aroL, aphA, tnaA, trpA, trpB

Subsystem: Tyrosine, Tryptophan, and Phenylalanine Metabolism